Molecular mechanisms of KLF15 in renal fibrosis and mesangial pathology
Krüppel-like Factor 15: A Potential Therapeutic Target For Kidney Disease. Lefeng Wang, et al. Int J Biol Sci. 2019;15(9):1955-1961. PMC6743293, F2

Molecular mechanisms of KLF15 in renal fibrosis and mesangial pathology. KLF15 plays an antifibrotic role in renal fibrosis through inhibiting the canonical Wnt/β-catenin pathway and suppressing the recruitment of P/CAF to the CTGF promoter in mesangial cells. In the renal interstitium, KLF15 attenuates the deposition of extracellular matrix and CTGF by inhibiting TGF-β1-mediated JNK/MAPK and ERK/MAPK signaling pathways. In addition, KLF15 expression in mesangial cells inhibits the proliferation of mesangial cells via repressing the cell cycle regulation factor E2F1.

Automatic matches of the figure's words to Homo sapiens gene names (unchecked): KLF15, CDK2, E2F1
Automatic matches of the figure's words to Mus musculus gene names (unchecked): Klf15, Caf, Cdk2, E2f1
